# imidazoleglycerol-phosphate dehydratase
KEGG ortholog K01693
Symbol: hisB
EC: 4.2.1.19

Reactions catalysed
D-erythro-1-(Imidazol-4-yl)glycerol 3-phosphate <=> 3-(Imidazol-4-yl)-2-oxopropyl phosphate + H2O (R03457)

Pathways
Histidine metabolism (map00340)
Metabolic pathways (map01100)
Biosynthesis of secondary metabolites (map01110)
Biosynthesis of amino acids (map01230)

Modules
Histidine biosynthesis, PRPP => histidine (M00026)

Functional classification
Enzymes > 4. Lyases > 4.2  Carbon-oxygen lyases > 4.2.1  Hydro-lyases > 4.2.1.19  imidazoleglycerol-phosphate dehydratase

Genes in model organisms
Saccharomyces cerevisiae (budding yeast): HIS3
Arabidopsis thaliana (thale cress): IGPD, HISN5B
Bacillus subtilis subsp. subtilis 168: hisB
Schizosaccharomyces pombe (fission yeast): his5
Oryza sativa japonica (Japanese rice): 4337007
Mycobacterium tuberculosis H37Rv: hisB
Pseudomonas aeruginosa PAO1: hisB
Synechocystis sp. PCC 6803: hisB

Cross-references
COG: COG0131
GO: 0004424

References
Parker AR et al. Cloning, sequence analysis and expression of the gene encoding imidazole glycerol phosphate dehydratase in Cryptococcus neoformans. Gene 145:135-8 (1994) PMID:8045413
